# sigma-54 dependent transcriptional regulator
KEGG ortholog K11908
Symbol: vasH

Functional classification:
  KEGG Orthology (KO) > Brite Hierarchies > Protein families: genetic information processing > Transcription factors
  Transcription factors > Prokaryotic type > Helix-turn-helix > Other families

Cross-references:
  COG: COG1221

References:
  Filloux A et al. The bacterial type VI secretion machine: yet another player for protein transport across membranes. Microbiology 154:1570-83 (2008) PMID:18524912
  Coulthurst SJ. The Type VI secretion system - a widespread and versatile cell targeting system. Res Microbiol 164:640-54 (2013) PMID:23542428
